MNXR132750: taurine dioxygenase

Reaction: 2-oxoglutarate (MNXM1368744) + 3-(N-morpholino)propanesulfonate (MNXM734847) + O2 (MNXM735438) = CO2 (MNXM13) + 3-(N-morpholino)propanal (MNXM148643) + H(+) (MNXM1) + succinate (MNXM25) + sulfite (MNXM726339)
Mass and charge balanced.
Compounds:
- 2-oxoglutarate (MNXM1368744; chebi:16810), C5H4O5, charge -2, SMILES O=C([O-])CCC(=O)C(=O)[O-]
- 3-(N-morpholino)propanesulfonate (MNXM734847; chebi:39075), C7H14NO4S, charge -1, SMILES O=S(=O)([O-])CCCN1CCOCC1
- O2 (MNXM735438; chebi:15379), O2, charge 0, SMILES O=O
- CO2 (MNXM13; chebi:16526), CO2, charge 0, SMILES O=C=O
- 3-(N-morpholino)propanal (MNXM148643; metacycM:CPD-16549), C7H13NO2, charge 0, SMILES O=CCCN1CCOCC1
- H(+) (MNXM1; mnx:PROTON), H, charge 1, SMILES [H+]
- succinate (MNXM25; chebi:30031), C4H4O4, charge -2, SMILES O=C([O-])CCC(=O)[O-]
- sulfite (MNXM726339; chebi:17359), O3S, charge -2, SMILES O=S([O-])[O-]
EC numbers: 1.14.11.17 (taurine dioxygenase)

The same reaction in each source database:
- SABIO-RK 6485: O2 + 2-Oxoglutarate + 3-N-Morpholinopropanesulfonic acid = CO2 + Succinate + Sulfite + 3-N-Morpholinopropanal
